Automatic matches of the figure's words to Homo sapiens gene names (unchecked): G6PD, TNF, ICAM1, VCAM1

Caption: Schematic illustration of the proposed molecular mechanism of glucose-6-phosphate dehydrogenase (G6PD) deficiency in human aortic endothelium and monocytes. Metabolic insults (treatment with high glucose or palmitate) or G6PD gene mutations can cause G6PD deficiency. One possible mechanism is that G6PD deficiency decreases glutathione (GSH) and increases reactive oxygen species (ROS), which may activate transforming growth factor-beta1 (TGF-β1) signaling and NADPH oxidases (NOX). Activation of these factors generates excess oxidative stress, induces cytokines (TNF and MCP-1), upregulates cell adhesion molecules (ICAM-1 and VCAM-1), and favors monocyte-endothelial cell adhesion. Supplementation with L-cysteine (a GSH precursor) or ablation of the TGF-β signaling complex and NOX by inhibitors abolishes excess oxidative stress and inhibits monocyte-endothelial adhesion in G6PD-deficient cells. The key findings in our study demonstrate that G6PD deficiency plays an essential role in the initiation of a cardiovascular disease event via the TGF-β/NADPH oxidases/ROS signaling pathway.
Paper: Glucose-6-Phosphate Dehydrogenase Deficiency Activates Endothelial Cell and Leukocyte Adhesion Mediated via the TGFβ/NADPH Oxidases/ROS Signaling Pathway. Rajesh Parsanathan, et al. Int J Mol Sci. 2020 Oct;21(20):7474. PMC7589139, F5
Pathway figure: The proposed molecular mechanism of glucose-6-phosphate dehydrogenase (G6PD) deficiency in human aortic endothelium and monocytes
